Carotenoid biosynthesis in Streptomyces griseus

Class: Carotenoid biosynthesis

Member: Carotenoid phi-ring synthase, gene crtU, UniProt P72449, EC 1.3.99.39
  a carotenoid beta-end derivative + 2 A = a carotenoid phi-end derivative + 2 AH2 [RHEA:22524] PMID:10395965
  Cofactors: FAD
  Function: Involved in the biosynthesis of isorenieratene, a carotenoid with aromatic end groups (PubMed:10395965). Catalyzes the introduction of two additional double bonds into each ionone ring of beta-carotene to produce isorenieratene. The reaction includes an intramolecular methyl transfer from position C1 to position C2 of the ring (PubMed:10395965).
  Evidence for the pathway: experimental (PMID:10395965)
